MNXR170003: reaction in the MetaNetX namespace

Reaction: N-(9Z-octadecenoyl) ethanolamine (MNXM107386) + H(+) (MNXM1) + 1-O-(1Z-octadecenyl)-sn-glycero-3-phosphate (MNXM67393) = 1-O-(1Z-octadecenyl)-sn-glycero-3-phospho-(N-9Z-octadecenoyl)-ethanolamine (MNXM745133) + H2O (WATER)
Mass and charge balanced.
Compounds:
- N-(9Z-octadecenoyl) ethanolamine (MNXM107386; chebi:71466), C20H39NO2, charge 0, SMILES CCCCCCCC/C=C\CCCCCCCC(=O)NCCO
- H(+) (MNXM1; mnx:PROTON), H, charge 1, SMILES [H+]
- 1-O-(1Z-octadecenyl)-sn-glycero-3-phosphate (MNXM67393; chebi:137017), C21H41O6P, charge -2, SMILES CCCCCCCCCCCCCCCC/C=C\OC[C@@H](O)COP(=O)([O-])[O-]
- 1-O-(1Z-octadecenyl)-sn-glycero-3-phospho-(N-9Z-octadecenoyl)-ethanolamine (MNXM745133; chebi:137010), C41H79NO7P, charge -1, SMILES CCCCCCCC/C=C\CCCCCCCC(=O)NCCOP(=O)([O-])OC[C@H](O)CO/C=C\CCCCCCCCCCCCCCCC
- H2O (WATER; mnx:WATER), H2O, charge 0, SMILES [H]O[H]

The same reaction in each source database:
- Rhea 53188: 1-O-(1Z-octadecenyl)-sn-glycero-3-phospho-(N-9Z-octadecenoyl)-ethanolamine + H2O = 1-O-(1Z-octadecenyl)-sn-glycero-3-phosphate + N-(9Z-octadecenoyl) ethanolamine + H(+)
